Curated chemical-gene interactions, Comparative Toxicogenomics Database
Organism: Pusa sibirica

The compound results in increased activity of protein:
- PPARA (PMID 18504957)

Compound: perfluorooctane sulfonic acid (MeSH C076994)
